Disease: Porphyria
KEGG disease H01763
Category: Inherited metabolic disorder

Porphyria is an inborn error of heme biosynthesis porphyrin metabolism caused by deficiency of enzymes of porphyrin metabolism. The intermediates of this pathway (porphyrinogens, porphyrins and their precursors) are produced in excess and accumulate in tissues, resulting in neurological and/or photocutaneous symptoms, and hematological disturbances. Porphyrias are divided into erythropoietic and hepatic according to the predominant porphyrin-accumulating tissue. Erythropoietic porphyrias include erythropoietic protoporphyria (EPP), congenital erythropoietic porphyria (CEP), and the very rare hepatoerythropoietic porphyria (HEP). Hepatic porphyrias include ALA-dehydratase deficiency porphyria (ADP), acute intermittent porphyria (AIP), porphyria cutanea tarda (PCT), hereditary coproporphyria (HCP), and variegate porphyria (VP). Recently, a new type of erythroid porphyria, X-linked dominant protoporphyria (XLDPP) has been reported.

## Genes
(EPP1) FECH (ferrochelatase)
(EPP2) CLPX (caseinolytic mitochondrial matrix peptidase chaperone subunit X)
(CEP) UROS (uroporphyrinogen III synthase)
(HEP, PCT) UROD (uroporphyrinogen decarboxylase)
(ADP) ALAD (aminolevulinate dehydratase)
(AIP, ENCEP, LENCEP) HMBS (hydroxymethylbilane synthase)
(HCP) CPOX (coproporphyrinogen oxidase)
(VP) PPOX (protoporphyrinogen oxidase)
(XLDPP) ALAS2 (5'-aminolevulinate synthase 2)

## Pathways
Porphyrin metabolism (hsa00860)

## Networks
Heme biosynthesis (nt06011)

## Drugs
Hemin
Chlorpromazine hydrochloride

## Subgroups
Erythropoietic porphyria
Hepatic porphyria
Porphyria-related encephalopathy (ENCEP)
Porphyria-related leukoencephalopathy (LENCEP)

## Classification
Human diseases in ICD-11 classification > 05 Endocrine, nutritional or metabolic diseases > Metabolic disorders > Inborn errors of metabolism > 5C58  Inborn errors of porphyrin or heme metabolism
Pathway-based classification of diseases > Cofactor/vitamin metabolism > nt06011  Heme biosynthesis

## Cross-references
ICD-11: 5C58.1
MeSH: D011164
OMIM: 620704 620711

## References
Richard E et al. Erythropoietic porphyrias: animal models and update in gene-based therapies. Curr Gene Ther 8:176-86 (2008) doi:10.2174/156652308784746477
Nordmann Y and Puy H. Human hereditary hepatic porphyrias. Clin Chim Acta 325:17-37 (2002) PMID:12367763 [gene, drug]
Lamoril J et al. Human erythropoietic protoporphyria: two point mutations in the ferrochelatase gene. Biochem Biophys Res Commun 181:594-9 (1991) PMID:1755842 [EPP1]
Yien YY et al. Mutation in human CLPX elevates levels of delta-aminolevulinate synthase and protoporphyrin IX to promote erythropoietic protoporphyria. Proc Natl Acad Sci U S A 114:E8045-E8052 (2017) PMID:28874591 [EPP2]
Xu W et al. Molecular basis of congenital erythropoietic porphyria: mutations in the human uroporphyrinogen III synthase gene. PMID:8829650 [CEP]
Garey JR et al. A point mutation in the coding region of uroporphyrinogen decarboxylase associated with familial porphyria cutanea tarda. Blood 73:892-5 (1989) PMID:2920211 [HEP, PCT]
Plewinska M et al. delta-Aminolevulinate dehydratase deficient porphyria: identification of the molecular lesions in a severely affected homozygote. Am J Hum Genet 49:167-74 (1991) PMID:2063868 [ADP]
Grandchamp B et al. Tissue-specific splicing mutation in acute intermittent porphyria. Proc Natl Acad Sci U S A 86:661-4 (1989) PMID:2563167 [AIP]
Martasek P et al. Homozygous hereditary coproporphyria caused by an arginine to tryptophane substitution in coproporphyrinogen oxidase and common intragenic polymorphisms. Hum Mol Genet 3:477-80 (1994) PMID:8012360 [HCP]
Deybach JC et al. Mutations in the protoporphyrinogen oxidase gene in patients with variegate porphyria. Hum Mol Genet 5:407-10 (1996) PMID:8852667 [VP]
To-Figueras J et al. ALAS2 acts as a modifier gene in patients with congenital erythropoietic porphyria. Blood 118:1443-51 (2011) PMID:21653323 [XLDPP]
Yasuda M et al. Homozygous hydroxymethylbilane synthase knock-in mice provide pathogenic insights into the severe neurological impairments present in human homozygous dominant  acute intermittent porphyria. Hum Mol Genet 28:1755-1767 (2019) PMID:30615115 [ENCEP]
Stutterd CA et al. Expanding the clinical and radiological phenotypes of leukoencephalopathy due to biallelic HMBS mutations. Am J Med Genet A 185:2941-2950 (2021) PMID:34089223 [LENCEP]
